Cyathin A3
KEGG compound C09079

[Properties]
Formula: C20H30O3
Exact mass: 318.2195
Mol weight: 318.45

[Cross-references]
CAS: 38598-35-5
PubChem: 11271
ChEBI: 3985
KNApSAcK: C00003419
J-GLOBAL: J17.449A
